Relations between molecules in a Homo sapiens pathway from PathBank.
Pathway Commons derived these pairs by rule from the database's reactions. Any PMIDs belong to those reactions, and may not test the pair.

histamine affects HRH1 [PMID 2419744, 11238657, 12147327, 16354729, 18360087, 23333628].
1-phosphatidyl-1D-myo-inositol 4,5-bisphosphate is consumed under control of PLCB1 [PMID 11672421, 11752597, 15219998, 15343367, 17376402].
1-phosphatidyl-1D-myo-inositol 4,5-bisphosphate is used to produce 1D-myo-inositol 1,4,5-trisphosphate [PMID 7486687, 10579907, 11399424, 11672421, 11752597, 13678960 and 5 more]; 1,2-diacyl-sn-glycerol.
PLCB1 controls production of 1D-myo-inositol 1,4,5-trisphosphate [PMID 1319997, 1328213, 1708307, 2558572, 3144974, 7683662 and 35 more]; 1,2-diacyl-sn-glycerol [PMID 1333955, 1374290, 1376928, 1599430, 1644792, 1705565 and 20 more].
ITPR1 controls transport of the chemical calcium(2+) [PMID 1693919, 11413485, 12471263, 15545263, 16920709, 17429043 and 5 more].
Found in complexes with one another: GNAQ, GNB1, GNG2, HRH1 [PMID 7972043, 9238069, 10518015, 15004227, 15782186, 16099817 and 3 more].
GNAQ interacts with PLCB1 [PMID 11753430, 12193606, 16754659].
NFKB1 interacts with PRKCB.

Genes (8): GNAQ, GNB1, GNG2, HRH1, ITPR1, NFKB1, PLCB1, PRKCB
Small molecules (5): 1,2-diacyl-sn-glycerol; 1-phosphatidyl-1D-myo-inositol 4,5-bisphosphate; 1D-myo-inositol 1,4,5-trisphosphate; calcium(2+); histamine

Pathway: Dexbrompheniramine H1-Antihistamine Action